Organism: Escherichia coli K-12 MG1655
Source: RegulonDB 14.5
Regulator type: transcription factor
Targets: 2 genes (0 activated, 2 repressed, 0 both)
Site symmetry: inverted-repeat
Sequences: binding site in capitals, flanks in lower case

Regulated transcription units and genes:
- yefM-yoeB (promoter yefMp, sigma70): yefM, YefM antitoxin of the YoeB-YefM toxin-antitoxin pair and DNA binding transcriptional repressor; yoeB, ribosome-dependent mRNA interferase toxin YoeB
    repressor, site ttaacgctcaTCATTGTACAATGAactgtacaaa at -10.5 from the transcription start; confirmed evidence (a person inferred or reviewed a computer inference of sequence function based on similarity to a consensus sequence.; binding of purified proteins; binding of cellular extracts; gene expression analysis). PMID 17170003, 33260607
    repressor, site attgtacaatGAACTGTACAAAAGaggagattga at 2.5 from the transcription start; confirmed evidence (a person inferred or reviewed a computer inference of sequence function based on similarity to a consensus sequence.; binding of purified proteins; binding of cellular extracts; gene expression analysis). PMID 17170003, 33260607

Regulon: YefMB regulon
Encoded by: yoeB, yefM
Also called: YefMB; YefM-YoeB
Active forms: YefMB
